EC 1.4.3.1, D-aspartate oxidase (SABIO-RK enzyme)
Other names: D-aspartate:oxygen oxidoreductase (deaminating); aspartic oxidase; D-aspartic oxidase
Class: Oxidoreductases > Acting on the CH-NH(2) group of donors > With oxygen as acceptor

Reactions measured:
- H2O + O2 + D-Glutamate <-> NH3 + H2O2 + 2-Oxoglutarate
- H2O + L-Aspartate + O2 <-> NH3 + H2O2 + Oxaloacetate
- H2O + O2 + D-Aspartate <-> NH3 + H2O2 + Oxaloacetate
- H2O + O2 + alpha-Amino acid <-> NH3 + H2O2 + 2-Oxo acid
- H2O + O2 + N-Methyl-D-aspartic acid <-> H2O2 + Oxaloacetate + Methylamine